Transcription factor: MZF1 (myeloid zinc finger 1)
Organism: Homo sapiens
Source: CollecTRI
Content: signed transcription factor to target gene interactions collected from curated and text-mined resources

Activated targets (19):
- AXL (AXL receptor tyrosine kinase): ExTRI, NTNU curated; PMID 20145042, 20977427
- BLMH (bleomycin hydrolase): TRRUST; PMID 21190945
- CCN2 (cellular communication network factor 2): SIGNOR; PMID 25899830
- CCN3 (cellular communication network factor 3): SIGNOR; PMID 25899830
- CD320 (CD320 molecule): ExTRI, NTNU curated; PMID 20627121
- CD34 (CD34 molecule): ExTRI, GOA, NTNU curated, TRRUST; PMID 7579328, 8585946
- CDH2 (cadherin 2): ExTRI, GEREDB, NTNU curated, TRRUST; PMID 15541732
- FGF2 (fibroblast growth factor 2): ExTRI, NTNU curated (sign from the factor's usual mode); PMID 19196427
- MS4A3 (membrane spanning 4-domains A3): ExTRI (sign from the factor's usual mode); PMID 15453830
- MUC1 (mucin 1, cell surface associated): ExTRI, NTNU curated (sign from the factor's usual mode); PMID 15893750
- MYB (MYB proto-oncogene, transcription factor): DoRothEA-A (sign from the factor's usual mode); PMID 10567569, 7565760
- MZF1 (myeloid zinc finger 1): ExTRI, NTNU curated; PMID 8845378
- PADI1 (peptidyl arginine deiminase 1): ExTRI, HTRI, NTNU curated; PMID 17851584
- PIK3R3 (phosphoinositide-3-kinase regulatory subunit 3): ExTRI, NTNU curated, TRRUST; PMID 23509792
- PKD1 (polycystin 1, transient receptor potential channel interacting): ExTRI, NTNU curated (sign from the factor's usual mode); PMID 15770226
- PRKCA (protein kinase C alpha): ExTRI, GEREDB, NTNU curated, SIGNOR; PMID 16297876, 17593797, 26010542
- SELL (selectin L): ExTRI, NTNU curated; PMID 23133314
- SERPINA3 (serpin family A member 3): ExTRI, NTNU curated; PMID 22246292
- ST6GALNAC4 (ST6 N-acetylgalactosaminide alpha-2,6-sialyltransferase 4): ExTRI, NTNU curated (sign from the factor's usual mode); PMID 15528990

Repressed targets (5):
- TERT (telomerase reverse transcriptase): DoRothEA-A, ExTRI, GEREDB, HTRI, NTNU curated, TRRUST; PMID 10871406, 20184882
- MMP2 (matrix metallopeptidase 2): ExTRI, NTNU curated, TRRUST; PMID 22846578
- EIF2AK1 (eukaryotic translation initiation factor 2 alpha kinase 1): ExTRI, NTNU curated; PMID 19133234
- ERCC1 (ERCC excision repair 1, endonuclease non-catalytic subunit): ExTRI, GEREDB, NTNU curated; PMID 16426580
- KIR3DL1 (killer cell immunoglobulin like receptor, three Ig domains and long cytoplasmic tail 1): ExTRI, NTNU curated; PMID 23863987
